# Glucosamine-6-phosphate isomerase 2 (gene GNPDA2, UniProt Q8TDQ7, HMDBP09334, locus 4p12); also called GNPDA 2, GlcN6P deaminase 2, Glucosamine-6-phosphate deaminase 2, Glucosamine-6-phosphate isomerase SB52

Organism: Homo sapiens
Type: enzyme
EC: 3.5.99.6
Location: Cytoplasm
General function: Involved in carbohydrate metabolic process
Domains: Glucosamine_iso (PF01182)

## Reactions
reaction R00765 (experimental data)

## Associated metabolites
Ammonia; N-Acetyl-D-Glucosamine 6-Phosphate; Glucosamine 6-phosphate; Water; Fructose 6-phosphate

## Pathways
Amino sugar and nucleotide sugar metabolism (map00520)

## Gene Ontology
Biological process: N-acetylglucosamine metabolic process; carbohydrate metabolic process
Cellular component: cytoplasm
Function: isomerase activity; intramolecular oxidoreductase activity; intramolecular oxidoreductase activity, interconverting aldoses and ketoses; glucosamine-6-phosphate deaminase activity; catalytic activity
Molecular function: hydrolase activity; glucosamine-6-phosphate deaminase activity
Process: amino sugar metabolic process; glucosamine metabolic process; n-acetylglucosamine metabolic process; monosaccharide metabolic process; alcohol metabolic process; small molecule metabolic process; carbohydrate metabolic process; primary metabolic process; metabolic process

## References
PMID 14702039, PMID 15489334, PMID 17974005, PMID 12965206, PMID 12616532